Disease: Exanthema subitum
KEGG disease H00369
Also called: Roseolovirus infection; Roseola; Pityriasis rosea
Category: Viral infectious disease

Human herpesvirus 6 (HHV-6) and human herpesvirus 7 (HHV-7) are human pathogens of members of beta-herpesvirus. Primary infection with HHV-6 and HHV-7 occurs in early childhood and causes short febrile diseases, sometimes associated with cutaneous rash (exanthem subitum). HHV-6 and HHV-7 establish latency in the host following primary infection and may reactivate.

Pathogens
- Human herpesvirus 6B
- Human herpesvirus 7

Classification
- Human diseases in ICD-11 classification > 01 Certain infectious or parasitic diseases > Viral infections characterised by skin or mucous membrane lesions > 1F01  Roseola infantum
- Genome-based classification of infectious diseases > Viral infections > Infections caused by dsDNA viruses
- Infectious diseases by law in Japan [br08406.html]

Cross-references
- ICD-11: 1F01
- MeSH: D019349 D005077
- MedlinePlus: 000968

References
- Prober CG. Human herpesvirus 6. Adv Exp Med Biol 697:87-90 (2011) doi:10.1007/978-1-4419-7185-2_7
- Caselli E and Di Luca D. Molecular biology and clinical associations of Roseoloviruses human herpesvirus 6 and human herpesvirus 7. New Microbiol 30:173-87 (2007)
- Kosuge H. HHV-6, 7 and their related diseases. J Dermatol Sci 22:205-12 (2000) doi:10.1016/S0923-1811(99)00086-9
- Blauvelt A. Skin diseases associated with human herpesvirus 6, 7, and 8 infection. J Investig Dermatol Symp Proc 6:197-202 (2001) doi:10.1046/j.0022-202x.2001.00040.x
